Specificity in neuronal activity-regulated gene transcription
Mechanisms of specificity in neuronal activity-regulated gene transcription. Michelle R. Lyons, et al. Prog Neurobiol. ;94(3):259-295. PMC3134613, FIGURE 7

Changes in synaptic activity drive homeostatic compensatory changes in the number of surface AMPARs at synapses. Downregulation of synaptic AMPARs in response to increased activity requires the influx of calcium (Ca2+) through L-VGCCs and activation of a CaMKIV-dependent transcriptional pathway (green arrow). Upregulation of synaptic AMPARs in response to decreased synaptic activity is driven by reduced calcium influx through L-VGCCs, and a decrease in activity of the CaMKK/CaMKIV pathway (red bar). Because transcriptional activity is required for scaling induced by either increases or decreases in synaptic activity, these data that suggest that distinct classes of calcium-regulated transcription factors (one group activated by CaMKIV and one repressed) and distinct sets of target genes (Gene A and Gene B) mediate the two sides of the pathway.

Automatic matches of the figure's words to Homo sapiens gene names (unchecked): ATF2, CREB3L4, CREB3L3, CREM, CREB1, CREB3L2, CREB5, ATF1, CREB3, CAMKK2, CREB3L1
